HRAS: innate immunity interactions
Curated in InnateDB. Organism: Homo sapiens.

RGS14 physically associates with HRAS and GNAI1 (complex assembly). bioluminescence resonance energy transfer, epithelial cell, embryonic kidney cell line, PMID 23250758